UMP biosynthesis III

Organisms with evidence: Homo sapiens, Bacillus subtilis subsp. subtilis str. 168, Saccharomyces cerevisiae S288C, Escherichia coli str. K-12 substr. MG1655, Bacillus subtilis, Thermotoga maritima, Arabidopsis thaliana, Lactococcus lactis subsp. lactis
Source: MetaCyc

Identifier: PWY-7791
Synonyms: uridine-5'-phosphate biosynthesis III; de novo biosynthesis of uridine-5'-phosphate III; de novo biosynthesis of uridine-5'-monophosphate III
Pathway class: UMP Biosynthesis
Expected taxonomic range: Actinobacteria; Bacillota; Archaea
Key reactions: dihydroorotate dehydrogenase

Steps:
1. 2 ATP + L-glutamine + hydrogencarbonate + H2O => L-glutamate + carbamoyl phosphate + 2 ADP + phosphate + 2 H+ (EC 6.3.5.5; CARBPSYN-RXN)
   enzyme: carbamoyl-phosphate synthetase, gene not recorded (protein carbamoyl-phosphate synthetase A large subunit + carbamoyl-phosphate synthetase A small subunit); cofactors: Mg2+; activated by K+; inhibited by tetraethylammonium, triethanolamine, Li+, tris, L-arginine, tetramethylammonium
   enzyme: glutamine-dependent carbamoyl-phosphate synthase [Homo sapiens], encoded by CAD (P27708); located in cytoplasm
   enzyme: carbamoyl-phosphate synthase (glutamine-hydrolysing) [Bacillus subtilis], encoded by pyrAA (BSU15510) + pyrAB (BSU15520)
   enzyme: carbamoyl phosphate synthase [Saccharomyces cerevisiae], encoded by URA2 (YJL130C); inhibited by UTP (allosteric); located in cytosol
   enzyme: carbamoyl phosphate synthetase [Escherichia coli], encoded by carB (b0033) + carA (b0032); cofactors: Mg2+; activated by L-ornithine (allosteric), IMP (allosteric), ammonium (allosteric), K+; inhibited by UMP (allosteric), acivicin, cyanate (competitive), 6-diazo-5-oxo-L-norleucine, L-2-amino-4-oxo-5-chloropentanoate, L-azaserine; located in cytosol
   enzyme: carbamoyl-phosphate synthetase [Saccharomyces cerevisiae], encoded by CPA1 (YOR303W) + CPA2 (YJR109C)
   enzyme: carbamoyl phosphate synthetase [Bacillus subtilis], encoded by carB, carA
2. L-aspartate + carbamoyl phosphate <=> H+ + N-carbamoyl-L-aspartate + phosphate (EC 2.1.3.2; ASPCARBTRANS-RXN)
   enzyme: aspartate transcarbamylase [Thermotoga maritima], encoded by pyrBI (TM_1642)
   enzyme: aspartate carbamoyltransferase [Arabidopsis thaliana], encoded by AT3G20330 (At3g20330)
   enzyme: aspartate carbamoyltransferase [Saccharomyces cerevisiae], encoded by URA2 (YJL130C); activated by UTP (allosteric); located in cytosol
   enzyme: aspartate carbamoyltransferase [Homo sapiens], encoded by CAD (P27708); located in cytoplasm
   enzyme: aspartate carbamoyltransferase [Bacillus subtilis], encoded by pyrB (BSU15490)
   enzyme: aspartate carbamoyltransferase [Escherichia coli], encoded by pyrB (b4245) + pyrI (b4244); activated by ATP (allosteric); inhibited by N-(phosphonacetyl)-L-aspartate (competitive), succinate (competitive), CTP (allosteric); located in cytosol
3. H+ + N-carbamoyl-L-aspartate <=> (S)-dihydroorotate + H2O (EC 3.5.2.3; DIHYDROOROT-RXN)
   enzyme: dihydroorotase [Escherichia coli], encoded by pyrC (b1062); cofactors: Zn2+; located in cytosol
   enzyme: dihydrooratase [Saccharomyces cerevisiae], encoded by URA4 (YLR420W)
   enzyme: dihydroorotase [Homo sapiens], encoded by CAD (P27708); located in cytoplasm
   enzyme: dihydroorotase [Bacillus subtilis], encoded by pyrC (BSU15500)
4. (S)-dihydroorotate + NAD+ => H+ + orotate + NADH (EC 1.3.1.14; OROTATE-REDUCTASE-NADH-RXN)
   enzyme: dihydroorotate dehydrogenase [Bacillus subtilis], encoded by pyrK (BSU15530) + pyrD (BSU15540); cofactors: a [2Fe-2S] iron-sulfur cluster, FMN, FAD; inhibited by orotate (competitive)
   enzyme: dihydroorotate dehydrogenase [Lactococcus lactis], encoded by pyrDB (LL1346) + pyrK (LL1347); cofactors: a [2Fe-2S] iron-sulfur cluster, FMN, FAD
5. 5-phospho-α-D-ribose 1-diphosphate + orotate <=> orotidine 5'-phosphate + diphosphate (EC 2.4.2.10; OROPRIBTRANS-RXN)
   enzyme: orotate phosphoribosyltransferase [Saccharomyces cerevisiae], encoded by URA5 (YML106W), URA10 (YMR271C)
   enzyme: orotate phosphoribosyltransferase [Escherichia coli], encoded by pyrE (b3642); cofactors: Mg2+; located in cytosol
   enzyme: orotate phosphoribosyltransferase [Bacillus subtilis], encoded by pyrE (BSU15560)
   enzyme: orotate phosphoribosyltransferase [Arabidopsis thaliana], encoded by PYRE-F (At3g54470)
6. orotidine 5'-phosphate + H+ => UMP + CO2 (EC 4.1.1.23; OROTPDECARB-RXN)
   enzyme: orotidine-5'-phosphate decarboxylase [Arabidopsis thaliana], encoded by PYRE-F (At3g54470)
   enzyme: orotidine-5'-phosphate decarboxylase [Escherichia coli], encoded by pyrF (b1281); inhibited by 6-phosphonouridine 5'-monophosphate (competitive); located in cytosol
   enzyme: orotidine-5'-phosphate decarboxylase [Saccharomyces cerevisiae], encoded by URA3 (YEL021W); inhibited by 1-(5'-phospho-β-D-ribofuranosyl)barbiturate
   enzyme: orotidine 5'-phosphate decarboxylase [Bacillus subtilis], encoded by pyrF (BSU15550)

Genes (23): CAD, pyrAA, pyrAB, URA2, carB, carA, CPA1, CPA2, pyrBI, AT3G20330, pyrB, pyrI, pyrC, URA4, pyrK, pyrD, pyrDB, URA5, pyrE, URA10, PYRE-F, pyrF, URA3
